Arhgap35, Rho GTPase activating protein 35 (Mus musculus)

Lipid-related gene in the LIPID MAPS Proteome Database (LMP003676). Gene ID 232906. UniProt Q91YM2.

Synonyms: 6430596G11Rik; AI841135; Grlf1; mKIAA1722; p190A; p190RhoGAP
Map Location: 7 A2 7
GO function: GTPase activator activity (TAS); GTP binding (IEA)
GO process: camera-type eye development (IMP); forebrain development (IMP); integrin-mediated signaling pathway (TAS); negative regulation of Rho protein signal transduction (IDA); negative regulation of transcription, DNA-templated (IEA); negative regulation of vascular permeability (IMP); neural tube closure (IMP); positive regulation of GTPase activity (TAS); positive regulation of neuron projection development (IGI); regulation of cell shape (IDA); small GTPase mediated signal transduction (IEA)
GO component: actin cytoskeleton (IDA); cytoplasm (IDA)
Domains: FF domain; P-loop containing nucleoside triphosphate hydrolase; Rho GTPase activation protein; Rho GTPase-activating protein domain; Small GTPase superfamily